Pathway: L-arginine biosynthesis
Organism: Thermobifida fusca (strain YX)

Class: Amino-acid biosynthesis

Sub-pathway: L-arginine from L-ornithine and carbamoyl phosphate
Step 1 of 3: Ornithine carbamoyltransferase, gene argF (Tfu_1992), UniProt Q47NE4, EC 2.1.3.3
  carbamoyl phosphate + L-ornithine = L-citrulline + phosphate + H(+) [RHEA:19513]
  Location: Cytoplasm
  Function: Reversibly catalyzes the transfer of the carbamoyl group from carbamoyl phosphate (CP) to the N(epsilon) atom of ornithine (ORN) to produce L-citrulline.
  Evidence for the pathway: by sequence model
Step 2 of 3: Argininosuccinate synthase, gene argG (Tfu_2052), UniProt Q47N84, EC 6.3.4.5
  L-citrulline + L-aspartate + ATP = 2-(N(omega)-L-arginino)succinate + AMP + diphosphate + H(+) [RHEA:10932]
  Location: Cytoplasm
  Evidence for the pathway: by sequence model
Step 3 of 3: Argininosuccinate lyase, gene argH (Tfu_2051), UniProt Q47N85, EC 4.3.2.1
  2-(N(omega)-L-arginino)succinate = fumarate + L-arginine [RHEA:24020]
  Location: Cytoplasm
  Evidence for the pathway: by sequence model

Sub-pathway: L-ornithine and N-acetyl-L-glutamate from L-glutamate and N(2)-acetyl-L-ornithine (cyclic)
Step 1 of 1: Arginine biosynthesis bifunctional protein ArgJ, gene argJ (Tfu_2056), UniProt Q47N80, EC 2.3.1.35, 2.3.1.1
  N(2)-acetyl-L-ornithine + L-glutamate = N-acetyl-L-glutamate + L-ornithine [RHEA:15349]
  L-glutamate + acetyl-CoA = N-acetyl-L-glutamate + CoA + H(+) [RHEA:24292]
  Location: Cytoplasm
  Function: Catalyzes two activities which are involved in the cyclic version of arginine biosynthesis: the synthesis of N-acetylglutamate from glutamate and acetyl-CoA as the acetyl donor, and of ornithine by transacetylation between N(2)-acetylornithine and glutamate.
  Evidence for the pathway: by sequence model

Sub-pathway: N(2)-acetyl-L-ornithine from L-glutamate
Step 1 of 4: Arginine biosynthesis bifunctional protein ArgJ, gene argJ (Tfu_2056), UniProt Q47N80, EC 2.3.1.35, 2.3.1.1
  N(2)-acetyl-L-ornithine + L-glutamate = N-acetyl-L-glutamate + L-ornithine [RHEA:15349]
  L-glutamate + acetyl-CoA = N-acetyl-L-glutamate + CoA + H(+) [RHEA:24292]
  Location: Cytoplasm
  Evidence for the pathway: by sequence model
Step 2 of 4: Acetylglutamate kinase, gene argB (Tfu_2055), UniProt Q47N81, EC 2.7.2.8
  N-acetyl-L-glutamate + ATP = N-acetyl-L-glutamyl 5-phosphate + ADP [RHEA:14629]
  Location: Cytoplasm
  Function: Catalyzes the ATP-dependent phosphorylation of N-acetyl-L-glutamate.
  Evidence for the pathway: by sequence model
Step 3 of 4: N-acetyl-gamma-glutamyl-phosphate reductase, gene argC (Tfu_2057), UniProt Q47N79, EC 1.2.1.38
  N-acetyl-L-glutamate 5-semialdehyde + phosphate + NADP(+) = N-acetyl-L-glutamyl 5-phosphate + NADPH + H(+) [RHEA:21588]
  Location: Cytoplasm
  Function: Catalyzes the NADPH-dependent reduction of N-acetyl-5-glutamyl phosphate to yield N-acetyl-L-glutamate 5-semialdehyde.
  Evidence for the pathway: by sequence model
